# PCDHGA6
Type: protein
Organism: Homo sapiens
Identifier: Q9Y5G7
Protein name: Protocadherin gamma-A6

Curated causal relations that act on it:
- PCDHA10 (Protocadherin alpha-10) up-regulates the activity of PCDHGA6 by binding.
  Evidence (PMID 16697637; Homo sapiens, central nervous system): The clustered protocadherins comprise the largest subfamily of the cadherin superfamily and are predominantly expressed in the nervous system. Pcdh-alpha proteins interact with beta1-integrin to promote cell adhesion. They also form oligomers with Pcdh-gamma proteins at the same membrane sites.
- PCDHA2 (Protocadherin alpha-2) up-regulates the activity of PCDHGA6 by binding.
  Evidence (PMID 16697637; Homo sapiens, central nervous system): The clustered protocadherins comprise the largest subfamily of the cadherin superfamily and are predominantly expressed in the nervous system. Pcdh-alpha proteins interact with beta1-integrin to promote cell adhesion. They also form oligomers with Pcdh-gamma proteins at the same membrane sites.